Signaling pathways regulating short stature in the Debao pony
Pathways involved in pony body size development. Jun Fang, et al. BMC Genomics. 2021;22:58. PMC7814589, F6

Signaling pathways regulating short stature in the Debao pony. a The GHR signaling pathway regulates short stature in the Debao pony. b The WNT5A and TLR2 signaling pathways regulate short stature in the Debao pony. Genes with upregulated expression compared with that in the juvenile Mongolian horse are shown in red, while genes with downregulated expression are shown in blue

Automatic matches of the figure's words to Homo sapiens gene names (unchecked): GHRH, TRH, GHR, IGF1, TSHR, INSR, PDK1, COL2A1, COL9A1, COL9A2, SOX9, SOX5, SOX2, SOX11, WNT5A, TLR2, IHH, MMP25, PLCB2, TGFB3, MMP9, MYD88, TRPV4, TNFSF14, ALPL
